Organism: Streptococcus gallolyticus UCN34
Source: RegPrecise 3
Regulator type: RNA regulatory element
Size: 2 genes in 1 operons
Method: comparative genomics reconstruction; positions are relative to the first gene's start codon

Regulated operons:
- xpt-pbuX. Element: GGTTGAAATTTAATA... at -269 (score 47.2). Genes: xpt (GALLO_1029): Xanthine phosphoribosyltransferase (EC 2.4.2.22); pbuX (GALLO_1030): Xanthine/uracil permease.

Regulon: Purine regulon
Biological process: Purine metabolism
Effector: Adenine; Guanine
Regulator family: RF00167
Regulog: Purine - Streptococcaceae
